Acot10 (MGI:MGI:1928940)
GO-CAM causal activity model. Organism: Mus musculus.

Annotated activities:
- Acot10 has fatty acyl-CoA hydrolase activity [direct assay: PMID 10383425]
- Acot10 acts causally upstream of or within acyl-CoA metabolic process [author statement supported by traceable reference: PMID 10383425]
Other statements:
- Acot10 (located in mitochondrion (part of brain)) [high throughput direct assay: PMID 14651853]
- Acot10 (located in mitochondrion (part of heart)) [high throughput direct assay: PMID 14651853]
- Acot10 (located in mitochondrion (part of liver)) [high throughput direct assay: PMID 14651853]
- Acot10 (located in mitochondrion (part of metanephros)) [high throughput direct assay: PMID 14651853]
- Acot10 (located in mitochondrion) [sequence similarity: PMID 10383425]